Underwater shoot and internode elongation

Organism: Oryza sativa
Source: Plant Reactome R-OSA-9030908; GO: response to water (GO:0009415)

Part of: Response to submergence

In some genotypes growth of the aerial part of a plant helps it to escape submergence conditions. In others, SUB1A transcription factor is induced by ethylene which in turn inhibits the growth of plant in order to conserve energy for long term sustainance during flooding.
In rice, the multigenic SUBMERGENCE1 (SUB1) locus encodes three transcription factors of the group VII ethylene response factor family: SUB1A, SUB1B and SUB1C that determine the survival of plant during submergence. The submergence-triggered ethylene-mediated induction of SUB1A facilitates a quiescence survival strategy that inhibits gibberellin (GA)-induced elongation growth of aerial plant parts and saves energy for recovery period and thus, confers submergence tolerance. In other rice genotypes, underwater shoot and internode growth (elongation) is regulated in response to submergence as an escape stretegy, where ethylene responsive genes repress levels of ABA, which in turn causes increased levels of GA leading to the elongation of underwater shoot and internodes. The submergence gene-network is complex and involves many genes other than the SUB1 genes, which may or may not interact with SUB1 genes, has multiple feedback-loops and many check points that are regulated by various plant hormones.
PMID: 28758833, 25580769, 28555145, 21533176, 29094353

Steps (the source gives no order; links and order are inferred where one step's product is used by another):

Step 1. Transcription of SUB1A
The expression of SUB1A is induced by ethylene which in turn is produced in response to submergence. For simplification, we have connected transcript to protein in nucleoplasm. In reality this protein is synthesized in the cytosol and then translocated back to nucleus.
Inputs: SUB1A (LOC4346629) (DNA)
Outputs: SUB1A (RNA)
Compartment: nucleoplasm
Activated by: ethylene [cytosol]
Where:
  ethylene = ethene
PMID: 25580769
Leads to: step 2

Step 2. synthesis and translocation of SUB1A TF
The expression of SUB1A is induced by ethylene which in turn is produced in response to submergence. For simplification, we have connected transcript to protein in nucleoplasm. In reality this protein is synthesized in the cytosol and then translocated back to nucleus.
Inputs: SUB1A (RNA)
Outputs: SUB1A TF (Os09g0287000)
Compartment: nucleoplasm
PMID: 25580769
Leads to: step 9, step 10, step 11, step 12, step 13, step 14, step 15, step 16, step 17, step 18, step 7, step 19, step 20, step 3

Step 3. Transcription of SUB1C
In some genotypes growth of the aerial part of a plant helps it to escape submergence conditions. In others, SUB1A transcription factor is induced by ethylene which in turn inhibits the growth of plant in order to conserve energy for long term sustainance during flooding.
In rice, the multigenic SUBMERGENCE1 (SUB1) locus encodes three transcription factors of the group VII ethylene response factor family: SUB1A, SUB1B and SUB1C that determine the survival of plant during submergence. The submergence-triggered ethylene-mediated induction of SUB1A facilitates a quiescence survival strategy that inhibits gibberellin (GA)-induced elongation growth of aerial plant parts and saves energy for recovery period and thus, confers submergence tolerance. In other rice genotypes, underwater shoot and internode growth (elongation) is regulated in response to submergence as an escape stretegy, where ethylene responsive genes repress levels of ABA, which in turn causes increased levels of GA leading to the elongation of underwater shoot and internodes. The submergence gene-network is complex and involves many genes other than the SUB1 genes, which may or may not interact with SUB1 genes, has multiple feedback-loops and many check points that are regulated by various plant hormones.
Inputs: SUB1C (DNA)
Outputs: SUB1C (RNA)
Compartment: nucleoplasm
Negative regulators: SUB1A TF (Os09g0287000)
PMID: 25580769, 28758833, 28555145, 21533176, 29094353
Leads to: step 4

Step 4. synthesis and translocation of SUB1C
The expression of SUB1A is induced by ethylene which in turn is produced in response to submergence. For simplification, we have connected transcript to protein in nucleoplasm. In reality this protein is synthesized in the cytosol and then translocated back to nucleus.
Inputs: SUB1C (RNA)
Outputs: SUB1C (Os09g0286600)
Compartment: nucleoplasm
PMID: 25580769
Leads to: step 5, step 6

Step 5. Binding of SUB1C and SAB22
Inputs: SUB1C (Os09g0286600) + SAB22 (Os12g0163500)
Outputs: SUB1C:SAB22
Compartment: nucleoplasm
Where:
  SUB1C:SAB22 = complex of SUB1C (Os09g0286600), SAB22 (Os12g0163500)
PMID: 21533176

Step 6. Binding of SUB1C with SAB2
Inputs: SAB2 (Os01g0350900) + SUB1C (Os09g0286600)
Outputs: SAB2:SUB1C
Compartment: nucleoplasm
Where:
  SAB2:SUB1C = complex of SAB2 (Os01g0350900), SUB1C (Os09g0286600)
PMID: 21533176

Step 7. Transcription of SLR1
The expression of SUB1A is induced by ethylene which in turn is produced in response to submergence. For simplification, we have connected transcript to protein in nucleoplasm. In reality this protein is synthesized in the cytosol and then translocated back to nucleus.
Inputs: SLR1 (LOC4333860) (DNA)
Outputs: SLR1 (Os03T0707600) (RNA)
Compartment: nucleoplasm
Activated by: SUB1A TF (Os09g0287000) | IPA1 (SPL14)
PMID: 25580769
Leads to: step 8

Step 8. synthesis and translocation of SLR1
The expression of SUB1A is induced by ethylene which in turn is produced in response to submergence. For simplification, we have connected transcript to protein in nucleoplasm. In reality this protein is synthesized in the cytosol and then translocated back to nucleus.
Inputs: SLR1 (Os03T0707600) (RNA)
Outputs: SLR1
Compartment: nucleoplasm
PMID: 25580769

Step 9. Transcription of Chl a/b BP1
The expression of SUB1A is induced by ethylene which in turn is produced in response to submergence. For simplification, we have connected transcript to protein in nucleoplasm. In reality this protein is synthesized in the cytosol and then translocated back to nucleus.
Inputs: Chl a/b BP1 (LOC4328623) (DNA)
Outputs: Chl a/b BP1 (OS02T0197600) (RNA)
Compartment: nucleoplasm
Negative regulators: SUB1A TF (Os09g0287000)
PMID: 25580769

Step 10. Transcription of Chl a/b BP2
The expression of SUB1A is induced by ethylene which in turn is produced in response to submergence. For simplification, we have connected transcript to protein in nucleoplasm. In reality this protein is synthesized in the cytosol and then translocated back to nucleus.
Inputs: Chl a/b BP2 (LOC4330828) (DNA)
Outputs: Chl a/b BP2 (OS02T0764500) (RNA)
Compartment: nucleoplasm
Negative regulators: SUB1A TF (Os09g0287000)
PMID: 25580769

Step 11. Transcription of psb28
The expression of SUB1A is induced by ethylene which in turn is produced in response to submergence. For simplification, we have connected transcript to protein in nucleoplasm. In reality this protein is synthesized in the cytosol and then translocated back to nucleus.
Inputs: psb28 (LOC4326537) (DNA)
Outputs: psb28 (RNA)
Compartment: nucleoplasm
Negative regulators: SUB1A TF (Os09g0287000)
PMID: 25580769

Step 12. transcription of petC
The expression of SUB1A is induced by ethylene which in turn is produced in response to submergence. For simplification, we have connected transcript to protein in nucleoplasm. In reality this protein is synthesized in the cytosol and then translocated back to nucleus.
Inputs: petC (LOC4343570) (DNA)
Outputs: petC (OS07T0556200) (RNA)
Compartment: nucleoplasm
Negative regulators: SUB1A TF (Os09g0287000)
PMID: 25580769

Step 13. Transcription of rbcS1
The expression of SUB1A is induced by ethylene which in turn is produced in response to submergence. For simplification, we have connected transcript to protein in nucleoplasm. In reality this protein is synthesized in the cytosol and then translocated back to nucleus.
Inputs: rbcS1 (LOC4351966) (DNA)
Outputs: rbcS1 (RNA)
Compartment: nucleoplasm
Negative regulators: SUB1A TF (Os09g0287000)
PMID: 25580769

Step 14. Transcription of rbcS2
The expression of SUB1A is induced by ethylene which in turn is produced in response to submergence. For simplification, we have connected transcript to protein in nucleoplasm. In reality this protein is synthesized in the cytosol and then translocated back to nucleus.
Inputs: rbcS 2 (LOC4352021) (DNA)
Outputs: rbcS 2 (RNA)
Compartment: nucleoplasm
Negative regulators: SUB1A TF (Os09g0287000)
PMID: 25580769

Step 15. Transcription of CIPK15
The expression of SUB1A is induced by ethylene which in turn is produced in response to submergence. For simplification, we have connected transcript to protein in nucleoplasm. In reality this protein is synthesized in the cytosol and then translocated back to nucleus.
Inputs: CIPK15 (LOC4349594) (DNA)
Outputs: CIPK15 (RNA)
Compartment: nucleoplasm
Negative regulators: SUB1A TF (Os09g0287000)
PMID: 25580769

Step 16. Transcription of HRA1
The expression of SUB1A is induced by ethylene which in turn is produced in response to submergence. For simplification, we have connected transcript to protein in nucleoplasm. In reality this protein is synthesized in the cytosol and then translocated back to nucleus.
Inputs: HRA1 (LOC4327270) (DNA)
Outputs: HRA1 (OS01T0318400) (RNA)
Compartment: nucleoplasm
Activated by: SUB1A TF (Os09g0287000)
PMID: 25580769

Step 17. Transcription of cysteine oxidase
The expression of SUB1A is induced by ethylene which in turn is produced in response to submergence. For simplification, we have connected transcript to protein in nucleoplasm. In reality this protein is synthesized in the cytosol and then translocated back to nucleus.
Inputs: Cysteine oxidase (LOC4325656) (DNA)
Outputs: Cysteine oxidase (OS01T0185500) (RNA)
Compartment: nucleoplasm
Activated by: SUB1A TF (Os09g0287000)
PMID: 25580769

Step 18. Transcription of LOB41
The expression of SUB1A is induced by ethylene which in turn is produced in response to submergence. For simplification, we have connected transcript to protein in nucleoplasm. In reality this protein is synthesized in the cytosol and then translocated back to nucleus.
Inputs: LATERAL ORGAN BOUNDARY41 (LOC4324028) (DNA)
Outputs: LOB 41 (OS01T0511000) (RNA)
Compartment: nucleoplasm
Activated by: SUB1A TF (Os09g0287000)
PMID: 25580769

Step 19. Binding of SUB1A with SAB22
Inputs: SUB1A TF (Os09g0287000) + SAB2 (Os01g0350900)
Outputs: SUB1A TF:SAB2
Compartment: nucleoplasm
Where:
  SUB1A TF:SAB2 = complex of SUB1A TF (Os09g0287000), SAB2 (Os01g0350900)
PMID: 21533176

Step 20. Binding of SUB1A with SAB22
Inputs: SUB1A TF (Os09g0287000) + SAB22 (Os12g0163500)
Outputs: SUB1A TF:SAB22
Compartment: nucleoplasm
Where:
  SUB1A TF:SAB22 = complex of SUB1A TF (Os09g0287000), SAB22 (Os12g0163500)
PMID: 21533176

Step 21. Transcription of TB1
Inputs: TB1 (DNA)
Outputs: TB1 gene (RNA)
Compartment: nucleoplasm
Activated by: IPA1 (SPL14)
PMID: 25580769
Leads to: step 22

Step 22. synthesis and translocation of TB1
Inputs: TB1 gene (RNA)
Compartment: nucleoplasm

Step 23. Transcription of DEP1
Inputs: DEP1 gene
Outputs: DEP1 mRNA
Compartment: nucleoplasm
Activated by: IPA1 (SPL14)
Negative regulators: ABA [cytosol]
Where:
  ABA = (+)-abscisate
PMID: 24170127, 25580769

Step 24. Binding of IPA1 and TBA1
Inputs: IPA1 (SPL14)
Outputs: TB1:IPA1 (SPL14)
Compartment: nucleoplasm
Where:
  TB1:IPA1 (SPL14) = complex of IPA1 (SPL14)
PMID: 24170127

Genes (32): CIPK15, DEP1, LOC4324028, LOC4325656, LOC4326537, LOC4327270, LOC4328623, LOC4330828, LOC4333860, LOC4343570, LOC4346629, LOC4349594, LOC4351966, LOC4352021, OS01T0185500, OS01T0318400, OS01T0511000, OS02T0197600, OS02T0764500, OS07T0556200, Os01g0350900, Os03T0707600, Os09g0286600, Os09g0287000, Os12g0163500, SLR1, SPL14, SUB1A, SUB1C, TB1, psb28, rbcS